MNXR205013: reaction in the MetaNetX namespace

Reaction: Heptosyl-heptosyl-kdo2-lipidA + H(+) + ADP = ADP-L-glycero-D-manno-heptose + L-alpha-D-Hep-(1->5)-[alpha-Kdo-(2->4)]-alpha-Kdo-(2->6)-lipid A (E. coli)
Mass and charge balanced.

The same reaction in each source database:
- VMH HEPT2: ADP-L-glycero-D-manno-heptose + heptosyl-kdo2-lipidA => h + ADP + heptosyl-heptosyl-kdo2-lipidA
